AGTRAP: innate immunity interactions
Curated in InnateDB. Organism: Homo sapiens.

- ARAF interacts with AGTRAP (physical association). two hybrid, PMID 25416956
- GPRASP1 interacts with AGTRAP (physical association). pull down, PMID 15452121